Research progress on the mechanism of beta-cell apoptosis in type 2 diabetes mellitus
Research progress on the mechanism of beta-cell apoptosis in type 2 diabetes mellitus. SuFang You, et al. Front Endocrinol (Lausanne). 2022;13:976465. PMC9434279, F1

Molecular mechanisms of beta-cell apoptosis under conditions of IAPP aggregation and glucolipotoxicity. In obesity-associated type 2 diabetes, elevated islet amyloid polypeptide (IAPP), glucotoxicity, lipotoxicity and glucolipotoxicity are the most studied causative factors of beta-cell apoptosis. These factors activate all ER stress pathways in beta-cells, namely the PKR-like ER kinase (PERK), inositol-requiring enzyme 1 (IRE1), and activating transcription factor 6 (ATF6) pathways, and subsequently induce ER stress. When ER stress is prolonged or excessive, it may mediate beta-cell dysfunction and apoptosis by increasing the expression of the pro-apoptotic factor CHOP. In the presence of these pathogenic factors, it also leads to mitochondrial dysfunction and increases the production of reactive oxygen species (ROS). The increase of ROS activates the apoptotic pathway mediated by oxidative stress and mitochondrial cytochrome C in beta-cell. Autophagy can degrade damaged or misfolded cellular components and proteins under normal physiological conditions. However, under conditions of glucolipotoxicity and increased IAPP, beta-cells are subjected to sustained metabolic stress that leads to impaired autophagy which ultimately exacerbates beta-cell dysfunction thereby leading to apoptosis. Islet inflammation often occurs during T2D development and is characterized by macrophage recruitment to infiltrating immune cells, which can lead to increased production of cytokines and chemokines such as IL-1β, TNFa, and these pro-inflammatory signals can activate apoptotic mechanisms, including ER stress and oxidative stress in beta-cells. By Figdraw (www.figdraw.com).

Text mining of the figure suggests these Homo sapiens genes: ATF6, IAPP, IL1B
